Chorismate biosynthesis in Rhodopseudomonas palustris (strain BisB18)

Class: Metabolic intermediate biosynthesis

Sub-pathway: chorismate from D-erythrose 4-phosphate and phosphoenolpyruvate
Step 2 of 7: 3-dehydroquinate synthase, gene aroB (RPC_0533), UniProt Q21BX8, EC 4.2.3.4
  7-phospho-2-dehydro-3-deoxy-D-arabino-heptonate = 3-dehydroquinate + phosphate [RHEA:21968]
  Cofactors: Co(2+), Zn(2+), NAD(+)
  Location: Cytoplasm
  Evidence for the pathway: by sequence model
Step 3 of 7: 3-dehydroquinate dehydratase, gene aroQ (RPC_2867), UniProt Q213M1, EC 4.2.1.10
  3-dehydroquinate = 3-dehydroshikimate + H2O [RHEA:21096]
  Function: Catalyzes a trans-dehydration via an enolate intermediate.
  Evidence for the pathway: by sequence model
Step 4 of 7: Shikimate dehydrogenase (NADP(+)), gene aroE (RPC_4117), UniProt Q20YZ3, EC 1.1.1.25
  shikimate + NADP(+) = 3-dehydroshikimate + NADPH + H(+) [RHEA:17737]
  Evidence for the pathway: by sequence model
Step 7 of 7: Chorismate synthase, gene aroC (RPC_1142), UniProt Q21A81, EC 4.2.3.5
  5-O-(1-carboxyvinyl)-3-phosphoshikimate = chorismate + phosphate [RHEA:21020]
  Cofactors: FMNH2
  Function: Catalyzes the anti-1,4-elimination of the C-3 phosphate and the C-6 proR hydrogen from 5-enolpyruvylshikimate-3-phosphate (EPSP) to yield chorismate, which is the branch point compound that serves as the starting substrate for the three terminal pathways of aromatic amino acid biosynthesis. This reaction introduces a second double bond into the aromatic ring system.
  Evidence for the pathway: by sequence model
